MNXR158113: 3R)-3-Hydroxydodecanoyl-[acyl-carrier-protein]:NADP+ oxidoreductase

Reaction: R 3 Hydroxydodecanoyl acyl carrier protein + NADP(+) = 3-oxododecanoyl-acp + NADPH
Not balanced or not checked.
Compounds:
- R 3 Hydroxydodecanoyl acyl carrier protein (MNXM1091776; biggM:3hddACP)
- NADP(+) (MNXM5; chebi:58349), C21H25N7O17P3, charge -3, SMILES NC(=O)C1=CC=C[N+]([C@@H]2O[C@H](COP(=O)([O-])OP(=O)([O-])OC[C@H]3O[C@@H](N4C=NC5=C4N=CN=C5N)[C@H](OP(=O)([O-])[O-])[C@@H]3O)[C@@H](O)[C@H]2O)=C1
- 3-oxododecanoyl-acp (MNXM1091921; biggM:3oxddACP)
- NADPH (MNXM738702; chebi:57783), C21H26N7O17P3, charge -4, SMILES NC(=O)C1=CN([C@@H]2O[C@H](COP(=O)([O-])OP(=O)([O-])OC[C@H]3O[C@@H](N4C=NC5=C4N=CN=C5N)[C@H](OP(=O)([O-])[O-])[C@@H]3O)[C@@H](O)[C@H]2O)C=CC1

The same reaction in each source database:
- BiGG HDDR5m (3R)-3-Hydroxydodecanoyl-[acyl-carrier-protein]:NADP+ oxidoreductase): Nicotinamide adenine dinucleotide phosphate + R  3 Hydroxydodecanoyl acyl carrier protein C12H23O2X = H+ + Nicotinamide adenine dinucleotide phosphate - reduced + 3-oxododecanoyl-acp
